Curated chemical-gene interactions, Comparative Toxicogenomics Database (part 23 of 28)
Organism: Homo sapiens

- [the compound Chloride results in increased abundance of the compound] which results in increased expression of UBFD1 mRNA (PMID 35301059)
- [the compound Chloride results in increased abundance of the compound] which results in decreased expression of UBIAD1 mRNA (PMID 35301059)
- [the compound Chloride results in increased abundance of the compound] which results in increased expression of UBL3 mRNA (PMID 35301059)
- 2-bromopalmitate inhibits the reaction [[the compound Chloride results in increased abundance of the compound] which results in increased palmitoylation of UBR4 protein] (PMID 38195004)
- [the compound Chloride results in increased abundance of the compound] which results in increased palmitoylation of UBR4 protein (PMID 38195004)
- [the compound Chloride results in increased abundance of the compound] which results in increased expression of UBXN7 mRNA (PMID 35301059)
- [the compound Chloride results in increased abundance of the compound] which results in decreased expression of UCHL1 mRNA (PMID 33040242)
- [the compound Chloride results in increased abundance of the compound] which results in decreased expression of UCHL1 protein (PMID 33040242)
- Decitabine inhibits the reaction [[the compound Chloride results in increased abundance of the compound] which results in decreased expression of UCHL1 mRNA] (PMID 33040242)
- entinostat inhibits the reaction [[the compound Chloride results in increased abundance of the compound] which results in decreased expression of UCHL1 protein] (PMID 33040242)
- trichostatin A inhibits the reaction [[the compound Chloride results in increased abundance of the compound] which results in decreased expression of UCHL1 protein] (PMID 33040242)
- [the compound Chloride results in increased abundance of the compound] which results in decreased expression of UCP2 mRNA (PMID 35301059)
- [the compound Chloride results in increased abundance of the compound] which results in increased expression of UGGT1 mRNA (PMID 35301059)
- 2-bromopalmitate inhibits the reaction [[the compound Chloride results in increased abundance of the compound] which results in increased palmitoylation of UGP2 protein] (PMID 38195004)
- [the compound Chloride results in increased abundance of the compound] which results in increased expression of UGP2 mRNA (PMID 35301059)
- [the compound Chloride results in increased abundance of the compound] which results in increased palmitoylation of UGP2 protein (PMID 38195004)
- [the compound Chloride results in increased abundance of the compound] which results in increased expression of UHMK1 mRNA (PMID 35301059)
- 2-bromopalmitate inhibits the reaction [[the compound Chloride results in increased abundance of the compound] which results in increased palmitoylation of UHRF1 protein] (PMID 38195004)
- [the compound Chloride results in increased abundance of the compound] which results in increased palmitoylation of UHRF1 protein (PMID 38195004)
- [the compound Chloride results in increased abundance of the compound] which results in increased expression of UIMC1 mRNA (PMID 35301059)
- [the compound Chloride results in increased abundance of the compound] which results in increased expression of UMPS mRNA (PMID 35301059)
- [the compound Chloride results in increased abundance of the compound] which results in increased expression of UNC119B mRNA (PMID 35301059)
- [the compound Chloride results in increased abundance of the compound] which results in decreased expression of UNCX mRNA (PMID 35301059)
- [the compound Chloride results in increased abundance of the compound] which results in decreased expression of UNG mRNA (PMID 31738976)
- [the compound Chloride results in increased abundance of the compound] which results in increased expression of UPF1 mRNA (PMID 35301059)
- [the compound Chloride results in increased abundance of the compound] which results in decreased expression of UPF3A mRNA (PMID 35301059)
- [the compound Chloride results in increased abundance of the compound] which results in decreased expression of UPF3B mRNA (PMID 35301059)
- [the compound Chloride results in increased abundance of the compound] which results in increased expression of UQCC2 mRNA (PMID 35301059)
- [the compound Chloride results in increased abundance of the compound] which results in increased expression of UQCR10 mRNA (PMID 35301059)
- [the compound Chloride results in increased abundance of the compound] which results in increased expression of UQCR11 mRNA (PMID 35301059)
- [the compound Chloride results in increased abundance of the compound] which results in increased expression of UQCRC1 mRNA (PMID 35301059)
- [the compound Chloride results in increased abundance of the compound] which results in increased expression of UQCRFS1 mRNA (PMID 35301059)
- [the compound Chloride results in increased abundance of the compound] which results in increased expression of UQCRFS1 protein (PMID 35413622)
- [the compound Chloride results in increased abundance of the compound] which results in increased expression of UQCRH mRNA (PMID 35301059)
- [the compound Chloride results in increased abundance of the compound] which results in increased expression of UQCRHL mRNA (PMID 35301059)
- [the compound Chloride results in increased abundance of the compound] which results in increased expression of UQCRQ mRNA (PMID 35301059)
- [the compound Chloride results in increased abundance of the compound] which results in increased expression of UROD mRNA (PMID 35301059)
- [the compound Chloride results in increased abundance of the compound] which results in decreased expression of USB1 mRNA (PMID 35301059)
- [the compound Chloride results in increased abundance of the compound] which results in decreased expression of USH1C mRNA (PMID 35301059)
- [the compound Chloride results in increased abundance of the compound] which results in increased expression of USP13 mRNA (PMID 35301059)
- [the compound Chloride results in increased abundance of the compound] which results in decreased expression of USP17L17 mRNA (PMID 35301059)
- [the compound Chloride results in increased abundance of the compound] which results in decreased expression of USP17L18 mRNA (PMID 35301059)
- [the compound Chloride results in increased abundance of the compound] which results in decreased expression of USP17L24 mRNA (PMID 35301059)
- [the compound Chloride results in increased abundance of the compound] which results in decreased expression of USP17L25 mRNA (PMID 35301059)
- [the compound Chloride results in increased abundance of the compound] which results in decreased expression of USP17L26 mRNA (PMID 35301059)
- [the compound Chloride results in increased abundance of the compound] which results in increased expression of USP24 mRNA (PMID 35301059)
- [the compound Chloride results in increased abundance of the compound] which results in decreased expression of USP30 mRNA (PMID 35301059)
- [the compound Chloride results in increased abundance of the compound] which results in increased expression of USP34 mRNA (PMID 35301059)
- [the compound Chloride results in increased abundance of the compound] which results in increased expression of USP49 mRNA (PMID 35301059)
- 2-bromopalmitate inhibits the reaction [[the compound Chloride results in increased abundance of the compound] which results in increased palmitoylation of USP5 protein] (PMID 38195004)
- [the compound Chloride results in increased abundance of the compound] which results in increased expression of USP5 mRNA (PMID 35301059)
- [the compound Chloride results in increased abundance of the compound] which results in increased palmitoylation of USP5 protein (PMID 38195004)
- [the compound Chloride results in increased abundance of the compound] which results in increased expression of UTP15 mRNA (PMID 35301059)
- [the compound Chloride results in increased abundance of the compound] which results in increased expression of UTP20 mRNA (PMID 35301059)
- [the compound Chloride results in increased abundance of the compound] which results in increased expression of UTP3 mRNA (PMID 35301059)
- [the compound Chloride results in increased abundance of the compound] which results in decreased expression of UTS2 mRNA (PMID 35301059)
- 2-bromopalmitate inhibits the reaction [[the compound Chloride results in increased abundance of the compound] which results in increased palmitoylation of UTY protein] (PMID 38195004)
- [the compound Chloride results in increased abundance of the compound] which results in increased palmitoylation of UTY protein (PMID 38195004)
- 2-bromopalmitate inhibits the reaction [[the compound Chloride results in increased abundance of the compound] which results in increased palmitoylation of VAC14 protein] (PMID 38195004)
- [the compound Chloride results in increased abundance of the compound] which results in decreased expression of VAC14 mRNA (PMID 35301059)
- [the compound Chloride results in increased abundance of the compound] which results in increased palmitoylation of VAC14 protein (PMID 38195004)
- [the compound Chloride results in increased abundance of the compound] which results in decreased expression of VAMP2 mRNA (PMID 35301059)
- [the compound Chloride results in increased abundance of the compound] which results in decreased expression of VAMP4 mRNA (PMID 35301059)
- [the compound Chloride results in increased abundance of the compound] which results in increased expression of VAMP5 mRNA (PMID 31738976)
- [the compound Chloride results in increased abundance of the compound] which results in decreased expression of VAPB mRNA (PMID 35301059)
- [the compound Chloride results in increased abundance of the compound] which results in increased expression of VAX2 mRNA (PMID 35301059)
- [the compound Chloride results in increased abundance of the compound] which results in increased expression of VBP1 mRNA (PMID 35301059)
- [the compound Chloride results in increased abundance of the compound] which results in decreased expression of VCAM1 mRNA (PMID 35301059)
- [the compound Chloride results in increased abundance of the compound] which results in decreased expression of VCP protein (PMID 33040242)
- [the compound Chloride results in increased abundance of the compound] which results in increased expression of VDAC2 protein (PMID 33040242)
- [the compound Chloride results in increased abundance of the compound] which results in increased expression of VDAC3 mRNA (PMID 35301059)
- [the compound Chloride results in increased abundance of the compound] which results in decreased expression of VDR mRNA (PMID 35301059)
- the compound inhibits the reaction [Fulvestrant results in decreased expression of VDR mRNA] (PMID 31646340)
- Fulvestrant inhibits the reaction [the compound results in decreased expression of VDR mRNA] (PMID 31646340)
- the compound affects the secretion of and affects the expression of VEGFA protein (PMID 21425301)
- the compound inhibits the reaction [Oxygen deficiency results in increased expression of VEGFA mRNA] (PMID 10866824)
- Fulvestrant inhibits the reaction [the compound results in increased expression of VEGFA mRNA] (PMID 31646340)
- [the compound Chloride results in increased abundance of the compound] which results in decreased expression of VEGFC mRNA (PMID 35301059)
- [the compound Chloride results in increased abundance of the compound] which results in decreased expression of VEZF1 mRNA (PMID 35301059)
- [the compound Chloride results in increased abundance of the compound] which results in decreased expression of VGLL3 mRNA (PMID 35301059)
- [the compound Chloride results in increased abundance of the compound] which results in decreased expression of VGLL4 mRNA (PMID 35301059)
- [the compound Chloride results in increased abundance of the compound] which results in increased expression of VHL mRNA (PMID 35301059)
- 2-bromopalmitate inhibits the reaction [[the compound Chloride results in increased abundance of the compound] which results in increased palmitoylation of VIM protein] (PMID 38195004)
- Acetylcysteine inhibits the reaction [[the compound Chloride results in increased abundance of the compound] which results in increased expression of VIM protein] (PMID 34687772)
- [the compound Chloride results in increased abundance of the compound] which results in decreased expression of VIM mRNA (PMID 29741670)
- [the compound Chloride results in increased abundance of the compound] which results in increased expression of VIM protein (PMID 33040242, 34687772)
- [the compound Chloride results in increased abundance of the compound] which results in increased palmitoylation of VIM protein (PMID 38195004)
- Resveratrol inhibits the reaction [the compound results in increased expression of VIM protein] (PMID 34488496)
- [the compound Chloride results in increased abundance of the compound] which results in increased expression of VIRMA mRNA (PMID 35301059)
- [the compound Chloride results in increased abundance of the compound] which results in increased expression of VMA21 mRNA (PMID 35301059)
- [the compound Chloride results in increased abundance of the compound] which results in decreased expression of VNN1 mRNA (PMID 35301059)
- [the compound Chloride results in increased abundance of the compound] which results in decreased expression of VPS11 mRNA (PMID 35301059)
- [the compound Chloride results in increased abundance of the compound] which results in increased expression of VPS13A mRNA (PMID 35301059)
- [the compound Chloride results in increased abundance of the compound] which results in increased expression of VPS35 mRNA (PMID 35301059)
- 2-bromopalmitate inhibits the reaction [[the compound Chloride results in increased abundance of the compound] which results in increased palmitoylation of VPS50 protein] (PMID 38195004)
- [the compound Chloride results in increased abundance of the compound] which results in increased palmitoylation of VPS50 protein (PMID 38195004)
- [the compound Chloride results in increased abundance of the compound] which results in increased expression of VPS51 mRNA (PMID 35301059)
- [the compound Chloride results in increased abundance of the compound] which results in increased expression of VPS53 mRNA (PMID 35301059)
- [the compound Chloride results in increased abundance of the compound] which results in increased expression of VPS54 mRNA (PMID 35301059)
- [the compound Chloride results in increased abundance of the compound] which results in decreased expression of VSIG4 mRNA (PMID 35301059)
- [the compound Chloride results in increased abundance of the compound] which results in decreased expression of VSNL1 mRNA (PMID 35301059)
- [the compound Chloride results in increased abundance of the compound] which results in decreased expression of VTCN1 mRNA (PMID 29741670)
- VTN protein binds to the compound (PMID 23896426)
- [the compound Chloride results in increased abundance of the compound] which results in increased expression of VWA8 mRNA (PMID 35301059)
- [the compound Chloride results in increased abundance of the compound] which results in decreased expression of VWC2L mRNA (PMID 35301059)
- the compound results in increased expression of and results in increased secretion of VWF protein (PMID 29571895)
- [the compound Chloride results in increased abundance of the compound] which results in decreased expression of WASF1 mRNA (PMID 35301059)
- [the compound Chloride results in increased abundance of the compound] which results in decreased expression of WASF2 mRNA (PMID 35301059)
- [the compound Chloride results in increased abundance of the compound] which results in decreased expression of WASF3 mRNA (PMID 35301059)
- [the compound Chloride results in increased abundance of the compound] which results in increased expression of WASHC4 mRNA (PMID 35301059)
- [the compound Chloride results in increased abundance of the compound] which results in increased expression of WASHC5 mRNA (PMID 35301059)
- [the compound Chloride results in increased abundance of the compound] which results in decreased expression of WASL mRNA (PMID 35301059)
- [the compound Chloride results in increased abundance of the compound] which results in decreased expression of WBP11 mRNA (PMID 35301059)
- [the compound Chloride results in increased abundance of the compound] which results in decreased expression of WBP2 mRNA (PMID 35301059)
- [the compound Chloride results in increased abundance of the compound] which results in increased expression of WDFY1 mRNA (PMID 35301059)
- [the compound Chloride results in increased abundance of the compound] which results in increased expression of WDR11 mRNA (PMID 35301059)
- [the compound Chloride results in increased abundance of the compound] which results in increased expression of WDR3 mRNA (PMID 35301059)
- [the compound Chloride results in increased abundance of the compound] which results in increased expression of WDR35 mRNA (PMID 35301059)
- [the compound Chloride results in increased abundance of the compound] which results in increased expression of WDR36 mRNA (PMID 35301059)
- [the compound Chloride results in increased abundance of the compound] which results in decreased expression of WDR38 mRNA (PMID 35301059)
- [the compound Chloride results in increased abundance of the compound] which results in decreased expression of WDR49 mRNA (PMID 35301059)
- 2-bromopalmitate inhibits the reaction [[the compound Chloride results in increased abundance of the compound] which results in increased palmitoylation of WDR5 protein] (PMID 38195004)
- [the compound Chloride results in increased abundance of the compound] which results in increased palmitoylation of WDR5 protein (PMID 38195004)
- [the compound Chloride results in increased abundance of the compound] which results in increased expression of WDR6 mRNA (PMID 35301059)
- [the compound Chloride results in increased abundance of the compound] which results in decreased expression of WDR72 mRNA (PMID 35301059)
- [the compound Chloride results in increased abundance of the compound] which results in increased expression of WDR73 mRNA (PMID 35301059)
- [the compound Chloride results in increased abundance of the compound] which results in increased expression of WDR82 mRNA (PMID 35301059)
- [the compound Chloride results in increased abundance of the compound] which results in decreased expression of WDR97 mRNA (PMID 35301059)
- [the compound Chloride results in increased abundance of the compound] which results in decreased expression of WFDC11 mRNA (PMID 35301059)
- [the compound Chloride results in increased abundance of the compound] which results in decreased expression of WFIKKN1 mRNA (PMID 35301059)
- [the compound Chloride results in increased abundance of the compound] which results in decreased expression of WFS1 mRNA (PMID 35301059)
- [the compound Chloride results in increased abundance of the compound] which results in decreased expression of WIZ mRNA (PMID 35301059)
- [the compound Chloride results in increased abundance of the compound] which results in increased expression of WLS mRNA (PMID 35301059)
- [the compound Chloride results in increased abundance of the compound] which results in decreased expression of WNK1 mRNA (PMID 35301059)
- [the compound Chloride results in increased abundance of the compound] which results in decreased expression of WNT10B mRNA (PMID 35301059)
- [the compound Chloride results in increased abundance of the compound] which results in increased expression of WNT11 mRNA (PMID 31738976)
- [the compound Chloride results in increased abundance of the compound] which results in decreased expression of WNT3A protein (PMID 32522577)
- the compound inhibits the reaction [Fulvestrant results in increased expression of WNT5A mRNA] (PMID 31646340)
- [the compound Chloride results in increased abundance of the compound] which results in decreased expression of WRN mRNA (PMID 35301059)
- [the compound Chloride results in increased abundance of the compound] which results in increased expression of WSB1 mRNA (PMID 35301059)
- [[the compound Chloride results in increased abundance of the compound] which co-treated with fenvalerate] results in increased expression of XIAP protein (PMID 28949029)
- [the compound Chloride results in increased abundance of the compound] which results in increased expression of XIAP mRNA (PMID 35301059)
- [the compound Chloride results in increased abundance of the compound] which results in decreased expression of XKR6 mRNA (PMID 35301059)
- [the compound Chloride results in increased abundance of the compound] which results in decreased expression of XKRYP7 mRNA (PMID 35301059)
- [the compound Chloride results in increased abundance of the compound] which results in increased expression of XPO4 mRNA (PMID 35301059)
- [the compound Chloride results in increased abundance of the compound] which results in decreased expression of XPO7 mRNA (PMID 35301059)
- [the compound Chloride results in increased abundance of the compound] which results in decreased expression of XRCC1 mRNA (PMID 35301059)
- [sulforaphane co-treated with the compound] results in increased expression of XRCC1 mRNA (PMID 31035011)
- [the compound Chloride results in increased abundance of the compound] which results in increased expression of XRCC4 mRNA (PMID 31738976)
- [the compound Chloride results in increased abundance of the compound] which results in increased expression of XRCC5 mRNA (PMID 35301059)
- [the compound Chloride results in increased abundance of the compound] which results in decreased expression of YBEY mRNA (PMID 35301059)
- 2-bromopalmitate inhibits the reaction [[the compound Chloride results in increased abundance of the compound] which results in increased palmitoylation of YES1 protein] (PMID 38195004)
- [the compound Chloride results in increased abundance of the compound] which results in increased palmitoylation of YES1 protein (PMID 38195004)
- [the compound Chloride results in increased abundance of the compound] which results in decreased expression of YIPF7 mRNA (PMID 35301059)
- [the compound Chloride results in increased abundance of the compound] which results in increased expression of YJU2 mRNA (PMID 35301059)
- [cadmium sulfate results in increased abundance of the compound] which results in increased expression of YTHDC2 mRNA (PMID 39725363)
- [cadmium sulfate results in increased abundance of the compound] which results in increased expression of YTHDC2 protein (PMID 39725363)
- 2-bromopalmitate inhibits the reaction [[the compound Chloride results in increased abundance of the compound] which results in increased palmitoylation of YWHAB protein] (PMID 38195004)
- [the compound Chloride results in increased abundance of the compound] which results in increased palmitoylation of YWHAB protein (PMID 38195004)
- 2-bromopalmitate inhibits the reaction [[the compound Chloride results in increased abundance of the compound] which results in increased palmitoylation of YWHAZ protein] (PMID 38195004)
- [the compound Chloride results in increased abundance of the compound] which results in increased palmitoylation of YWHAZ protein (PMID 38195004)
- [the compound Chloride results in increased abundance of the compound] which results in decreased expression of YY1AP1 mRNA (PMID 35301059)
- [the compound Chloride results in increased abundance of the compound] which results in decreased expression of ZAR1L mRNA (PMID 35301059)
- [the compound Chloride results in increased abundance of the compound] which results in increased expression of ZBTB11 mRNA (PMID 35301059)
- [the compound Chloride results in increased abundance of the compound] which results in decreased expression of ZBTB21 mRNA (PMID 35301059)
- [the compound Chloride results in increased abundance of the compound] which results in increased expression of ZBTB37 mRNA (PMID 35301059)
- [the compound Chloride results in increased abundance of the compound] which results in decreased expression of ZBTB4 mRNA (PMID 35301059)
- [the compound Chloride results in increased abundance of the compound] which results in increased expression of ZBTB44 mRNA (PMID 35301059)
- [the compound Chloride results in increased abundance of the compound] which results in increased expression of ZBTB49 mRNA (PMID 35301059)
- [the compound Chloride results in increased abundance of the compound] which results in increased expression of ZBTB6 mRNA (PMID 35301059)
- [the compound Chloride results in increased abundance of the compound] which results in decreased expression of ZBTB7A mRNA (PMID 35301059)
- [the compound Chloride results in increased abundance of the compound] which results in increased expression of ZBTB7B mRNA (PMID 35301059)
- [the compound Chloride results in increased abundance of the compound] which results in decreased expression of ZC2HC1C mRNA (PMID 35301059)
- [the compound Chloride results in increased abundance of the compound] which results in increased expression of ZC3H7B mRNA (PMID 35301059)
- [the compound Chloride results in increased abundance of the compound] which results in decreased expression of ZC4H2 mRNA (PMID 35301059)
- [the compound Chloride results in increased abundance of the compound] which results in decreased expression of ZCCHC2 mRNA (PMID 35301059)
- [the compound Chloride results in increased abundance of the compound] which results in increased expression of ZDHHC17 mRNA (PMID 35301059)
- 2-bromopalmitate inhibits the reaction [[the compound Chloride results in increased abundance of the compound] which results in increased palmitoylation of ZDHHC18 protein] (PMID 38195004)
- [the compound Chloride results in increased abundance of the compound] which results in decreased expression of ZDHHC18 mRNA (PMID 35301059)
- [the compound Chloride results in increased abundance of the compound] which results in increased palmitoylation of ZDHHC18 protein (PMID 38195004)
- [the compound Chloride results in increased abundance of the compound] which results in increased expression of ZDHHC21 mRNA (PMID 35301059)
- 2-bromopalmitate inhibits the reaction [[the compound Chloride results in increased abundance of the compound] which results in increased palmitoylation of ZDHHC5 protein] (PMID 38195004)
- [the compound Chloride results in increased abundance of the compound] which results in increased palmitoylation of ZDHHC5 protein (PMID 38195004)
- [the compound Chloride results in increased abundance of the compound] which results in decreased expression of ZEB1 mRNA (PMID 29741670)
- [the compound Chloride results in increased abundance of the compound] which results in increased expression of ZEB1 mRNA (PMID 36671501)
- Resveratrol inhibits the reaction [the compound results in increased expression of ZEB1 protein] (PMID 34488496)
- Resveratrol inhibits the reaction [the compound results in increased methylation of ZEB1 mRNA] (PMID 34488496)
- [the compound Chloride results in increased abundance of the compound] which results in increased expression of ZFAND2A mRNA (PMID 31738976)
- [the compound Chloride results in increased abundance of the compound] which results in decreased expression of ZFHX3 mRNA (PMID 35301059)
- [the compound Chloride results in increased abundance of the compound] which results in decreased expression of ZFHX4 mRNA (PMID 35301059)
- [the compound Chloride results in increased abundance of the compound] which results in decreased expression of ZFP36 mRNA (PMID 35301059)
- [the compound Chloride results in increased abundance of the compound] which results in decreased expression of ZFP36L1 mRNA (PMID 35301059)
- [the compound Chloride results in increased abundance of the compound] which results in decreased expression of ZFP36L2 mRNA (PMID 35301059)
- [the compound Chloride results in increased abundance of the compound] which results in decreased expression of ZFYVE28 mRNA (PMID 35301059)
- Selenium inhibits the reaction [the compound results in decreased expression of ZFYVE28 mRNA] (PMID 34773240)
- [the compound Chloride results in increased abundance of the compound] which results in decreased expression of ZHX2 mRNA (PMID 35301059)
- [the compound Chloride results in increased abundance of the compound] which results in decreased expression of ZIC1 mRNA (PMID 35301059)
- [the compound Chloride results in increased abundance of the compound] which results in decreased expression of ZMIZ2 mRNA (PMID 35301059)
- [the compound Chloride results in increased abundance of the compound] which results in increased expression of ZMPSTE24 mRNA (PMID 35301059)
- [the compound Chloride results in increased abundance of the compound] which results in decreased expression of ZMYND8 mRNA (PMID 35301059)
- [the compound Chloride results in increased abundance of the compound] which results in increased expression of ZNF10 mRNA (PMID 35301059)
- [the compound Chloride results in increased abundance of the compound] which results in increased expression of ZNF124 mRNA (PMID 35301059)
- [the compound Chloride results in increased abundance of the compound] which results in decreased expression of ZNF135 mRNA (PMID 35301059)
- [the compound Chloride results in increased abundance of the compound] which results in increased expression of ZNF138 mRNA (PMID 35301059)
- [the compound Chloride results in increased abundance of the compound] which results in decreased expression of ZNF142 mRNA (PMID 35301059)
- [the compound Chloride results in increased abundance of the compound] which results in increased expression of ZNF155 mRNA (PMID 35301059)
- [the compound Chloride results in increased abundance of the compound] which results in increased expression of ZNF165 mRNA (PMID 31738976)

Compound: Cadmium (MeSH D002104)
